methylhalides biosynthesis (plants)

Organism: Arabidopsis thaliana
Source: AraCyc PMN 17

Identifier: PWY-6730
Pathway class: Other Biosynthesis
References: PMID 14561407, 10508052

Summary:
Supporting evidence for this pathway in Arabidopsis thaliana col: Enzyme(s) that catalyzes one or more of the key reactions in this pathway were predicted in Arabidopsis thaliana col. Summary from MetaCyc: In recent years the destruction of the ozone layer due to the action of halogen radicals and its negative effects on earth has occupied scientific and popular imagination. Methyl halides from biogenic emissions are the main transporters of halogen radicals from the atmosphere to stratosphere. Of the halides, methyl chloride is the most abundant and is released from specific fungi and plants and by the burning of biomass. methyl bromide, which was extensively used as a soil fumigant and is known to strongly deplete stratospheric ozone, has been prohibited in recent times, but is produced by some marine organisms. methyl iodide has lesser half life that methyl chloride and methyl bromide but is known to affect the formation of marine aerosol formation and cloud condensation nuclei [PMID 10508052]. The anthropogenic, marine and terrestrial biogenic sources of halides are known [PMID 11791711, 10508052], but the mechanisms of biosynthesis are poorly understood. The enzymes involved are halide ion methyltransferase (HMT) and halide/thiol methyltransferase (HTMT). Several flowering plant families are involved in the formation of methyl halides [PMID 2371563, 7721844].

Steps:
1. S-adenosyl-L-methionine + chloride => S-adenosyl-L-homocysteine + methyl chloride (EC 2.1.1.165; RXN-11267)
   enzyme: methyl halide transferase, encoded by AT2G43940, AT2G43920
2. S-adenosyl-L-methionine + iodide => S-adenosyl-L-homocysteine + methyl iodide (EC 2.1.1.165; RXN-11241)
   enzyme: methyl halide transferase, encoded by AT2G43940, AT2G43910, AT2G43920
3. S-adenosyl-L-methionine + bromide => S-adenosyl-L-homocysteine + methyl bromide (EC 2.1.1.165; RXN-11268)
   enzyme: methyl halide transferase, encoded by AT2G43940, AT2G43920
   follows step 1

Genes (3): HOL3, HOL2, HOL1
